NVJ1 (SGD:S000001238)
Organism: Saccharomyces cerevisiae S288C
Type: Gene Ontology causal activity model

Annotated activities:
- NVJ1 acts in intracellular protein localization [mutant phenotype: PMID 16912077]
- NVJ1 acts in nucleus-vacuole junction assembly [mutant phenotype: PMID 10888680]
- NVJ1 acts in piecemeal microautophagy of the nucleus [mutant phenotype: PMID 12529432]
Other statements:
- NVJ1 (located in membrane) [direct assay: PMID 10888680]
- NVJ1 (located in nuclear envelope) [direct assay: PMID 10888680]
- NVJ1 (located in nuclear periphery) [high throughput direct assay: PMID 26928762]
- NVJ1 (located in nucleus-vacuole junction) [direct assay: PMID 10888680]